Organism: Homo sapiens
EC: 3.1.6.1, 3.1.6.14
Location: Golgi apparatus; Endoplasmic reticulum; Golgi stack; Cell surface
General function: Involved in catalytic activity
Specific function: Exhibits arylsulfatase activity and highly specific endoglucosamine-6-sulfatase activity. It can remove sulfate from the C-6 position of glucosamine within specific subregions of intact heparin
Domains: Sulfatase (PF00884)

## Associated metabolites
Calcium

## Gene Ontology
Component: cell surface; golgi apparatus; endoplasmic reticulum; cell part; organelle; membrane-bounded organelle; intracellular membrane-bounded organelle
Function: calcium ion binding; sulfuric ester hydrolase activity; ion binding; hydrolase activity; catalytic activity; binding; hydrolase activity, acting on ester bonds; metal ion binding; cation binding
Process: metabolic process

## References
PMID 19159218, PMID 15489334, PMID 18187866, PMID 11780052, PMID 12168954, PMID 17974005, PMID 16959974, PMID 12975309, PMID 10574462, PMID 12368295

Protein: Extracellular sulfatase Sulf-2 (gene SULF2, UniProt Q8IWU5, HMDBP08019, locus 20q12-q13.2); also called hSulf-2